Autonomous and nonautonomous roles for CAR4 regulation of prestalk and prespore differentiation
Autonomous and nonautonomous regulation of axis formation by antagonistic signaling via 7-span cAMP receptors and GSK3 in Dictyostelium. Gail T. Ginsburg, et al. Genes Dev. 1997 Aug 15;11(16):2112-2123. PMC316452, F8

Autonomous and nonautonomous roles for CAR4 regulation of prestalk and prespore differentiation. Prestalk differentiation requires the extracellular signals cAMP and DIF-1. Elimination of CAR4 greatly reduces expression of prestalk genes and disturbs prestalk cellular patterns. However, because car4− cells accumulate sufficient levels of cAMP and DIF-1 for prestalk differentiation, CAR4 must act autonomously to activate prestalk pathways. Based on other data () and by analogy with CAR4 function, we suggest further that CAR2 also activates an intracellular signaling pathway for prestalk differentiation. Extracellular cAMP both activates and inhibits prespore differentiation through separate surface receptors. We suggest antagonistic mechanisms for cAMP regulation of prespore differentiation through CAR1 and/or CAR3 and CAR4, both acting cell autonomously. The prestalk morphogen DIF-1 is an inhibitor of prespore differentiation. DMF is an extracellular factor that modulates the sensitivity of prespore cells to DIF-1 inhibition but does not alter the response of prestalk cells. Active CAR4 is required by cells for DMF accumulation, thus defining a nonautonomous role for CAR4 in prespore differentiation. Currently we do not know if a specific population of cells is involved in DMF production. Epistatic interactions: The model positions DMF to antagonize DIF-1 inhibition of prespore differentiation, but the data cannot exclude a mechanism for the direct activation of prespore differentiation. (Pointed arrow) Activating pathways; (T-shaped arrow) inhibiting pathways.

Automatic matches of the figure's words to Homo sapiens gene names (unchecked): CA2, NR1I4, CA4, CA1, NR1I3
